HNRNPA1P51 (Homo sapiens): relations recorded in Comparative Toxicogenomics Database

HNRNPA1P51 is affected by butan-1-ol [PMID 29432896].